EC 3.5.1.1: asparaginase

Reaction catalysed:
- L-asparagine + H2O = L-aspartate + NH4(+)
Other names: L-asparaginase; L-asparagine amidohydrolase
Class: Hydrolases (EC 3.-.-.-) > Acting on carbon-nitrogen bonds, other than peptide bonds (EC 3.5.-.-) > In linear amides (EC 3.5.1.-)
Rhea reactions: L-asparagine + H2O = L-aspartate + NH4(+) (RHEA:21016)

Swiss-Prot proteins (46 in 32 organisms):
- Bacillus licheniformis: ansA (P30363)
- Bacillus subtilis (strain 168): ansA (P26900), ansZ (O34482)
- Bos taurus (Bovine): ASRGL1 (Q32LE5)
- Danio rerio (Zebrafish) (Brachydanio rerio): asrgl1 (Q5BKW9)
- Deinococcus radiodurans (strain ATCC 13939 / DSM 20539 / JCM 16871 / CCUG 27074 / LMG 4051 / NBRC 15346 / NCIMB 9279 / VKM B-1422 / R1): ansA (Q9RRX9)
- Dickeya chrysanthemi (Pectobacterium chrysanthemi) (Erwinia chrysanthemi): ansB (P06608)
- Dictyostelium discoideum (Social amoeba): DDB_G0279357 (Q54WW4)
- Dirofilaria immitis (Canine heartworm): Q9U518
- Drosophila melanogaster (Fruit fly): CG7860 (Q9VXT7)
- Drosophila pseudoobscura pseudoobscura (Fruit fly): GA20639 (Q29I93)
- Escherichia coli (strain K12): ansA (P0A962), ansB (P00805)
- Escherichia coli O157:H7: ansA (P0A963)
- Haemophilus influenzae (strain ATCC 51907 / DSM 11121 / KW20 / Rd): ansB (P43843)
- Helicobacter pylori (strain ATCC 700392 / 26695) (Campylobacter pylori): ansA (O25424)
- Helicobacter pylori (strain J99 / ATCC 700824) (Campylobacter pylori J99): ansA (Q9ZLB9)
- Homo sapiens (Human): ASRGL1 (Q7L266), ASPG (Q86U10)
- Macaca fascicularis (Crab-eating macaque) (Cynomolgus monkey): ASRGL1 (Q4R7U8)
- Mus musculus (Mouse): Asrgl1 (Q8C0M9), Aspg (A0JNU3)
- Mycobacterium bovis (strain ATCC BAA-935 / AF2122/97): ansA (P63628)
- Mycobacterium leprae (strain TN): ansA (Q9X7E6)
- Mycobacterium tuberculosis (strain ATCC 25618 / H37Rv): ansA (P9WPX5)
- Mycobacterium tuberculosis (strain CDC 1551 / Oshkosh): ansA (P9WPX4)
- Pyrobaculum calidifontis (strain DSM 21063 / JCM 11548 / VA1): Pcal_0970 (A3MUS8)
- Pyrococcus abyssi (strain GE5 / Orsay): PYRAB02120 (Q9V262)
- Pyrococcus furiosus (strain ATCC 43587 / DSM 3638 / JCM 8422 / Vc1): PF0142 (Q8U4E6), PF2047 (Q8TZE8)
- Pyrococcus horikoshii (strain ATCC 700860 / DSM 12428 / JCM 9974 / NBRC 100139 / OT-3): PH0232 (O57971)
- Rattus norvegicus (Rat): Asrgl1 (Q8VI04), Aspg (O88202)
- Saccharomyces cerevisiae (strain ATCC 204508 / S288c) (Baker's yeast): ASP3-1 (P0CZ17), ASP3-2 (P0CX77), ASP3-3 (P0CX78), ASP3-4 (P0CX79), ASP1 (P38986)
- Schizosaccharomyces pombe (strain 972 / ATCC 24843) (Fission yeast): SPAC186.03 (P87015), SPAC977.12 (Q9UTS7), SPBPB21E7.09 (Q8NKC0), SPAP8B6.05c (Q8TFF8)
- Thermococcus kodakarensis (strain ATCC BAA-918 / JCM 12380 / KOD1) (Pyrococcus kodakaraensis (strain KOD1)): TK2246 (Q5JHT1), TK1656 (Q5JIW4)
- Wolinella succinogenes (strain ATCC 29543 / DSM 1740 / CCUG 13145 / JCM 31913 / LMG 7466 / NCTC 11488 / FDC 602W) (Vibrio succinogenes): ansA (P50286)
- Xenopus laevis (African clawed frog): asrgl1 (Q6GM78)
